A drug group

Class
  Metabolizing enzyme substrate
  DG02928  NAT substrate

This drug group is Amifampridine.
KEGG drug group DG02003

Members
  D10228  Amifampridine (USAN/INN)
  D10689  Amifampridine phosphate (JAN/USAN)  <JP/US>
